Stabilin-2 (gene STAB2, UniProt Q8WWQ8, HMDBP10895, locus 12q23.3); also called 190 kDa form stabilin-2, 190 kDa hyaluronan receptor for endocytosis, FAS1 EGF-like and X-link domain-containing adhesion molecule 2, FEEL-2, Fasciclin, EGF-like, laminin-type EGF-like and link domain-containing scavenger receptor 2, Hyaluronan receptor for endocytosis

Organism: Homo sapiens
Location: Cell membrane; Cytoplasm; Single-pass type I membrane protein
General function: Involved in binding
Specific function: Phosphatidylserine receptor that enhances the engulfment of apoptotic cells. Hyaluronan receptor that binds to and mediates endocytosis of hyaluronic acid (HA). Acts also, in different species, as a primary systemic scavenger receptor for heparin (Hep), chondroitin sulfate (CS), dermatan sulfate (DS), nonglycosaminoglycan (GAG), acetylated low-density lipoprotein (AcLDL), pro-collagen propeptides and advanced glycation end products (AGE). May serve to maintain tissue integrity by supporting extracellular matrix turnover or it may contribute to maintaining fluidity of bodily liquids by resorption of hyaluronan. Counter receptor which plays an important role in lymphocyte recruitment in the hepatic vasculature. Binds to both Gram-positive and Gram-negative bacteria and may play a role in defense against bacterial infection. The proteolytically processed 190 kDa form also functions as an endocytosis receptor for heparin internalisation as well as HA and CS
Domains: Xlink (PF00193), Fasciclin (PF02469)

Associated metabolites:
Hyaluronic acid

Gene Ontology:
Function: binding; pattern binding; polysaccharide binding; glycosaminoglycan binding; hyaluronic acid binding
Process: cellular process; cell adhesion

References:
PMID 19159218, PMID 14702039, PMID 18230608, PMID 11829752, PMID 12077138, PMID 12626425, PMID 17145755, PMID 12473645, PMID 15208308, PMID 15572036, PMID 17675564, PMID 17962816, PMID 18519035, PMID 18434317, PMID 18573870, PMID 19359419